carboxymycobactin-T--R8-carbon--final-carbon-is-carboxyl-group (cpd16945) in ModelSEED biochemistry

formula C33H46N5O12, charge -1, mass 704.0

BiGG cmcbtt

Formed in:
- iron-III--chelated-carboxymycobactin-T--R8-carbon--final-carbon-is-carboxyl-group <=> Fe+3 + carboxymycobactin-T--R8-carbon--final-carbon-is-carboxyl-group (rxn13440)
- ATP + 2 NADP + 3 O2 + 2 L-Lysine + L-Serine + SALC + (R)-3-Hydroxybutanoate + Octanoyl-CoA <=> 5 H2O + 2 NADPH + ADP + Phosphate + CoA + CO2 + 4 H+ + carboxymycobactin-T--R8-carbon--final-carbon-is-carboxyl-group (rxn13487)
Consumed in:
- Fe+3 [inside] + carboxymycobactin-T--R8-carbon--final-carbon-is-carboxyl-group [outside] <=> iron-III--chelated-carboxymycobactin-T--R8-carbon--final-carbon-is-carboxyl-group [outside] (rxn13439)